Arhgef19 (MGI:MGI:1925912)
GO-CAM causal activity model. Organism: Mus musculus.

Annotated activities:
- Arhgef19 acts causally upstream of or within wound healing [mutant phenotype: PMID 20643356]
- Arhgef19 acts causally upstream of or within positive regulation of GTPase activity [genetic interaction: PMID 20643356]
- Arhgef19 acts causally upstream of or within regulation of actin cytoskeleton organization [sequence orthology: GO_REF:0000008]